Regulation of CDH5 in cell migration involved sprouting angiogenesis. (Human)
GO-CAM causal activity model. Organism: Homo sapiens.

Activities in causal order:
1. protein-macromolecule adaptor activity, enabled by PACSIN2 [sequence similarity: GO_REF:0000024]
   input: EHD4 [GO_REF:0000024]; MICALL1 [GO_REF:0000024]
   occurs in: adherens junction (part of endothelial cell) [GO_REF:0000024]
   part of: cell migration involved in sprouting angiogenesis [GO_REF:0000024]
   directly positively regulates (+) step 3 (EHD4 protein-macromolecule adaptor activity) [direct assay: PMID 33972531]; step 2 (MICALL1 protein-macromolecule adaptor activity) [direct assay: PMID 33972531]
   indirectly positively regulates (+) step 5 (CDH5 cell-cell adhesion mediator activity) [direct assay: PMID 33972531]
2. protein-macromolecule adaptor activity, enabled by MICALL1 [sequence similarity: GO_REF:0000024]
   occurs in: adherens junction (part of endothelial cell) [GO_REF:0000024]
   part of: cell migration involved in sprouting angiogenesis [GO_REF:0000024]
   indirectly positively regulates (+) step 5 (CDH5 cell-cell adhesion mediator activity) [direct assay: PMID 33972531]
3. protein-macromolecule adaptor activity, enabled by EHD4 [sequence similarity: GO_REF:0000024]
   occurs in: adherens junction (part of endothelial cell) [GO_REF:0000024]
   part of: cell migration involved in sprouting angiogenesis [GO_REF:0000024]
   indirectly positively regulates (+) step 5 (CDH5 cell-cell adhesion mediator activity) [direct assay: PMID 33972531]
4. cell-cell adhesion mediator activity, enabled by CTNND1 [sequence similarity: GO_REF:0000024]
   input: CDH5 [GO_REF:0000024]
   occurs in: adherens junction (part of endothelial cell) [GO_REF:0000024]
   part of: cell migration involved in sprouting angiogenesis [GO_REF:0000024]
   directly negatively regulates (-) step 5 (CDH5 cell-cell adhesion mediator activity) [direct assay: PMID 33972531]
5. cell-cell adhesion mediator activity, enabled by CDH5 [sequence similarity: GO_REF:0000024]
   occurs in: adherens junction (part of endothelial cell) [GO_REF:0000024]
   part of: cell migration involved in sprouting angiogenesis [GO_REF:0000024]

Gene products: CDH5, CTNND1, EHD4, MICALL1, PACSIN2